BDNF: pathway-derived functional interactions
Reactome functional interaction network. Organism: Homo sapiens.

BDNF acts on [activation, catalysis] HRAS, KRAS, NRAS.
BDNF acts on [activation, same complex, same reaction, shared input] GRB2.
BDNF acts on [activation, same complex, shared input] SOS1.
BDNF acts on [activation] CASP6, CDC42, CDH2, CTNNA1, CTNNB1, CTNND1, MAPK10, MAPK8, MAPK9, RAP1A, RAP1B, SHC2, SHC3, TP53.
BDNF acts on [catalysis] RAC1.
BDNF is acted on by [activation, same complex, shared input] TRAF6.
BDNF is acted on by [activation] ADAM17, DYNLT1, EHD4, IL1RAP, IL1RL1, IL33, IRAK1, IRAK4, MMP3, MMP7, MYD88, PLG.
BDNF is acted on by [expression control] RAD21.
BDNF is functionally linked, without direction, to [same complex, same reaction, shared input] FRS2, NTRK2, PIK3CA, PIK3R1, PTPN11, SHC1.
BDNF is functionally linked, without direction, to [same complex, same reaction] CSK.
BDNF is functionally linked, without direction, to [same complex, shared input] CDK5, CDK5R1, DOCK3, FRS3, FYN, GAB1, GIPC1, GRIN2B, NGFR, PLCG1, SORT1, TIAM1, ZNF274.
BDNF is functionally linked, without direction, to [same complex] JAK2.
BDNF is functionally linked, without direction, to [same reaction] NTF4.